TNF (part 2 of 3)
Organism: Homo sapiens
Identifier: P01375
Protein name: Tumor necrosis factor

Regulation collected from pathway and interaction resources:
- NFKB2+RELA complex induces transcription of TNF [CytReg, ExTRI, GEREDB, IntAct, NTNU.Curated, TFactS, TRRUST; PMID 10049353, 10079106, 10199558, 10201927, 10206979, 10228009, 10485496, 10486238, 10497105, 10497896, 10541434, 10542243, 10551799, 10553096, 10585438, 10608299, 10615065, 10619401, 10640750, 10640752, 10748079, 10751398, 10754326, 10760263, 10775461, 10775602, 10779525, 10837498, 10926553, 10926836, 10947072, 10948181, 10963848, 10996384, 11007940, 11007957, 11023661, 11059688, 11087751, 11094063, 11124825, 11243852, 11259437, 11266376, 11278855, 11297551, 11312646, 11340079, 11340302, 11367517, 11374025, 11470802, 11490006, 11500175, 11564889, 11594750, 11675405, 11739517, 11746378, 11749970, 11831701, 11856733, 11877397, 12010802, 12032830, 12058956, 12080044, 12105194, 12115600, 12117498, 12165487, 12168659, 12176740, 12181188, 12193734, 12213589, 12225945, 12403783, 12452437, 12479867, 12527815, 12540841, 12600818, 12610112, 12619377, 12620799, 12657243, 12673210, 12686724, 12712434, 12773487, 12813034, 12829616, 12855710, 12917325, 1315830, 13679081, 14527995, 14563845, 14572618, 14575704, 14646597, 14729949, 14760889, 14960579, 14976218, 14991270, 14993593, 15013838, 15024051, 15131058, 15141332, 15175554, 15313406, 15465827, 15466196, 15470505, 15480988, 15526279, 15592525, 15601669, 15611276, 15615091, 15660126, 15669179, 15728492, 15735680, 15743782, 15811878, 15812247, 15913942, 15928193, 15980040, 16004996, 16040075, 16055086, 16107255, 16112155, 16159934, 1618817, 16199883, 16279946, 16288471, 16317058, 16365438, 16433741, 16483936, 16569682, 16684540, 16707469, 16757480, 16762333, 16831897, 16834536, 16850160, 16870149, 16916598, 16931033, 16954198, 16998474, 17049230, 17084384, 17142966, 17268554, 17292554, 17303559, 17351769, 17384033, 17390058, 17407192, 17442180, 17484137, 17513725, 17537727, 17537988, 17646159, 17665043, 17666485, 17707233, 17721042, 17878386, 17884817, 18048358, 18057724, 18077329, 18092345, 18177935, 18285351, 18357389, 18408586, 18650421, 18651635, 18689673, 18719026, 18720042, 18772140, 18801463, 18996370, 19025640, 19026727, 19027873, 19055644, 1905804, 1906051, 19132242, 19169266, 19285436, 19340308, 19376732, 19420112, 19489038, 19530226, 19706766, 19734226, 19846753, 19851467, 20066113, 20097764, 20139176, 20164416, 20195282, 20195489, 20220144, 20221401, 20221720, 20237317, 20332214, 20413104, 20416375, 20484576, 20534538, 20544543, 20547752, 2056282, 20617556, 20686703, 20696864, 20700770, 20974955, 2104921, 21098092, 21108432, 21125645, 21138578, 21299717, 21367920, 21502320, 21537341, 21562054, 21628458, 21912593, 21982894, 21994466, 22021035, 22108091, 22219126, 22301786, 22388040, 2263628, 22661093, 22723832, 22782967, 22798670, 23178569, 23195252, 23201825, 23335080, 23811275, 23857586, 23922745, 23967268, 23967302, 23971673, 24012417, 2405250, 24129565, 24130828, 24337575, 24383830, 24557496, 24908318, 25161822, 25690886, 25888873, 26004152, 26023919, 26114754, 26408955, 26516703, 26596471, 26997758, 27075886, 27338466, 27534992, 28039105, 7499267, 7583354, 7608567, 7624137, 7643522, 7758674, 7797515, 7876168, 7895918, 7907090, 8043432, 8051093, 8219230, 8258705, 8264646, 8515079, 8622636, 8626413, 8679226, 8692885, 8702657, 8798400, 8804426, 8805669, 8830655, 8871061, 8975883, 9053449, 9056676, 9092569, 9129150, 9211933, 9281604, 9317150, 9351830, 9372929, 9374527, 9435375, 9439980, 9442380, 9452444, 9560343, 9581775, 9691914, 9694874, 9724652, 9727009, 9742085, 9830008, 9831247, 9888295, 9916692, 9916895]
- NFKB2+RELB complex induces transcription of TNF [CytReg, ExTRI, GEREDB, IntAct, NTNU.Curated, TFactS, TRRUST; PMID 10049353, 10079106, 10199558, 10201927, 10206979, 10228009, 10485496, 10486238, 10497105, 10497896, 10541434, 10542243, 10551799, 10553096, 10585438, 10608299, 10615065, 10619401, 10640750, 10640752, 10748079, 10751398, 10754326, 10760263, 10775461, 10775602, 10779525, 10837498, 10926553, 10926836, 10947072, 10948181, 10963848, 10996384, 11007940, 11007957, 11023661, 11059688, 11087751, 11094063, 11124825, 11243852, 11259437, 11266376, 11278855, 11297551, 11312646, 11340079, 11340302, 11367517, 11374025, 11470802, 11490006, 11500175, 11564889, 11594750, 11675405, 11739517, 11746378, 11749970, 11831701, 11856733, 11877397, 12010802, 12032830, 12058956, 12080044, 12105194, 12115600, 12117498, 12165487, 12168659, 12176740, 12181188, 12193734, 12213589, 12225945, 12403783, 12452437, 12479867, 12527815, 12540841, 12600818, 12610112, 12619377, 12620799, 12657243, 12673210, 12686724, 12712434, 12773487, 12813034, 12829616, 12855710, 12917325, 1315830, 13679081, 14527995, 14563845, 14572618, 14575704, 14646597, 14729949, 14760889, 14960579, 14976218, 14991270, 14993593, 15013838, 15024051, 15131058, 15141332, 15175554, 15313406, 15465827, 15466196, 15470505, 15480988, 15526279, 15592525, 15601669, 15611276, 15615091, 15660126, 15669179, 15728492, 15735680, 15743782, 15811878, 15812247, 15913942, 15928193, 15980040, 16004996, 16040075, 16055086, 16107255, 16112155, 16159934, 1618817, 16199883, 16279946, 16288471, 16317058, 16365438, 16433741, 16483936, 16569682, 16684540, 16707469, 16757480, 16762333, 16831897, 16834536, 16850160, 16870149, 16916598, 16931033, 16954198, 16998474, 17049230, 17084384, 17142966, 17268554, 17292554, 17303559, 17351769, 17384033, 17390058, 17407192, 17442180, 17484137, 17513725, 17537727, 17537988, 17646159, 17665043, 17666485, 17707233, 17721042, 17878386, 17884817, 18048358, 18057724, 18077329, 18092345, 18177935, 18285351, 18357389, 18408586, 18650421, 18651635, 18689673, 18719026, 18720042, 18772140, 18801463, 18996370, 19025640, 19026727, 19027873, 19055644, 1905804, 1906051, 19132242, 19169266, 19285436, 19340308, 19376732, 19420112, 19489038, 19530226, 19706766, 19734226, 19846753, 19851467, 20066113, 20097764, 20139176, 20164416, 20195282, 20195489, 20220144, 20221401, 20221720, 20237317, 20332214, 20413104, 20416375, 20484576, 20534538, 20544543, 20547752, 2056282, 20617556, 20686703, 20696864, 20700770, 20974955, 2104921, 21098092, 21108432, 21125645, 21138578, 21299717, 21367920, 21502320, 21537341, 21562054, 21628458, 21912593, 21982894, 21994466, 22021035, 22108091, 22219126, 22301786, 22388040, 2263628, 22661093, 22723832, 22782967, 22798670, 23178569, 23195252, 23201825, 23335080, 23811275, 23857586, 23922745, 23967268, 23967302, 23971673, 24012417, 2405250, 24129565, 24130828, 24337575, 24383830, 24557496, 24908318, 25161822, 25690886, 25888873, 26004152, 26023919, 26114754, 26408955, 26516703, 26596471, 26997758, 27075886, 27338466, 27534992, 28039105, 7499267, 7583354, 7608567, 7624137, 7643522, 7758674, 7797515, 7876168, 7895918, 7907090, 8043432, 8051093, 8219230, 8258705, 8264646, 8515079, 8622636, 8626413, 8679226, 8692885, 8702657, 8798400, 8804426, 8805669, 8830655, 8871061, 8975883, 9053449, 9056676, 9092569, 9129150, 9211933, 9281604, 9317150, 9351830, 9372929, 9374527, 9435375, 9439980, 9442380, 9452444, 9560343, 9581775, 9691914, 9694874, 9724652, 9727009, 9742085, 9830008, 9831247, 9888295, 9916692, 9916895]
- REL complex induces transcription of TNF [CytReg, ExTRI, GEREDB, IntAct, NTNU.Curated, TFactS, TRRUST; PMID 10049353, 10079106, 10199558, 10201927, 10206979, 10228009, 10485496, 10486238, 10497105, 10497896, 10541434, 10542243, 10551799, 10553096, 10585438, 10608299, 10615065, 10619401, 10640750, 10640752, 10748079, 10751398, 10754326, 10760263, 10775461, 10775602, 10779525, 10837498, 10926553, 10926836, 10947072, 10948181, 10963848, 10996384, 11007940, 11007957, 11023661, 11059688, 11087751, 11094063, 11124825, 11243852, 11259437, 11266376, 11278855, 11297551, 11312646, 11340079, 11340302, 11367517, 11374025, 11470802, 11490006, 11500175, 11564889, 11594750, 11675405, 11739517, 11746378, 11749970, 11831701, 11856733, 11877397, 12010802, 12032830, 12058956, 12080044, 12105194, 12115600, 12117498, 12165487, 12168659, 12176740, 12181188, 12193734, 12213589, 12225945, 12403783, 12452437, 12479867, 12527815, 12540841, 12600818, 12610112, 12619377, 12620799, 12657243, 12673210, 12686724, 12712434, 12773487, 12813034, 12829616, 12855710, 12917325, 1315830, 13679081, 14527995, 14563845, 14572618, 14575704, 14646597, 14729949, 14760889, 14960579, 14976218, 14991270, 14993593, 15013838, 15024051, 15131058, 15141332, 15175554, 15313406, 15465827, 15466196, 15470505, 15480988, 15526279, 15592525, 15601669, 15611276, 15615091, 15660126, 15669179, 15728492, 15735680, 15743782, 15811878, 15812247, 15913942, 15928193, 15980040, 16004996, 16040075, 16055086, 16107255, 16112155, 16159934, 1618817, 16199883, 16279946, 16288471, 16317058, 16365438, 16433741, 16483936, 16569682, 16684540, 16707469, 16757480, 16762333, 16831897, 16834536, 16850160, 16870149, 16916598, 16931033, 16954198, 16998474, 17049230, 17084384, 17142966, 17268554, 17292554, 17303559, 17351769, 17384033, 17390058, 17407192, 17442180, 17484137, 17513725, 17537727, 17537988, 17646159, 17665043, 17666485, 17707233, 17721042, 17878386, 17884817, 18048358, 18057724, 18077329, 18092345, 18177935, 18285351, 18357389, 18408586, 18650421, 18651635, 18689673, 18719026, 18720042, 18772140, 18801463, 18996370, 19025640, 19026727, 19027873, 19055644, 1905804, 1906051, 19132242, 19169266, 19285436, 19340308, 19376732, 19420112, 19489038, 19530226, 19706766, 19734226, 19846753, 19851467, 20066113, 20097764, 20139176, 20164416, 20195282, 20195489, 20220144, 20221401, 20221720, 20237317, 20332214, 20413104, 20416375, 20484576, 20534538, 20544543, 20547752, 2056282, 20617556, 20686703, 20696864, 20700770, 20974955, 2104921, 21098092, 21108432, 21125645, 21138578, 21299717, 21367920, 21502320, 21537341, 21562054, 21628458, 21912593, 21982894, 21994466, 22021035, 22108091, 22219126, 22301786, 22388040, 2263628, 22661093, 22723832, 22782967, 22798670, 23178569, 23195252, 23201825, 23335080, 23811275, 23857586, 23922745, 23967268, 23967302, 23971673, 24012417, 2405250, 24129565, 24130828, 24337575, 24383830, 24557496, 24908318, 25161822, 25690886, 25888873, 26004152, 26023919, 26114754, 26408955, 26516703, 26596471, 26997758, 27075886, 27338466, 27534992, 28039105, 7499267, 7583354, 7608567, 7624137, 7643522, 7758674, 7797515, 7876168, 7895918, 7907090, 8043432, 8051093, 8219230, 8258705, 8264646, 8515079, 8622636, 8626413, 8679226, 8692885, 8702657, 8798400, 8804426, 8805669, 8830655, 8871061, 8975883, 9053449, 9056676, 9092569, 9129150, 9211933, 9281604, 9317150, 9351830, 9372929, 9374527, 9435375, 9439980, 9442380, 9452444, 9560343, 9581775, 9691914, 9694874, 9724652, 9727009, 9742085, 9830008, 9831247, 9888295, 9916692, 9916895]
- RELA complex induces transcription of TNF [CytReg, ExTRI, GEREDB, IntAct, NTNU.Curated, TFactS, TRRUST; PMID 10049353, 10079106, 10199558, 10201927, 10206979, 10228009, 10485496, 10486238, 10497105, 10497896, 10541434, 10542243, 10551799, 10553096, 10585438, 10608299, 10615065, 10619401, 10640750, 10640752, 10748079, 10751398, 10754326, 10760263, 10775461, 10775602, 10779525, 10837498, 10926553, 10926836, 10947072, 10948181, 10963848, 10996384, 11007940, 11007957, 11023661, 11059688, 11087751, 11094063, 11124825, 11243852, 11259437, 11266376, 11278855, 11297551, 11312646, 11340079, 11340302, 11367517, 11374025, 11470802, 11490006, 11500175, 11564889, 11594750, 11675405, 11739517, 11746378, 11749970, 11831701, 11856733, 11877397, 12010802, 12032830, 12058956, 12080044, 12105194, 12115600, 12117498, 12165487, 12168659, 12176740, 12181188, 12193734, 12213589, 12225945, 12403783, 12452437, 12479867, 12527815, 12540841, 12600818, 12610112, 12619377, 12620799, 12657243, 12673210, 12686724, 12712434, 12773487, 12813034, 12829616, 12855710, 12917325, 1315830, 13679081, 14527995, 14563845, 14572618, 14575704, 14646597, 14729949, 14760889, 14960579, 14976218, 14991270, 14993593, 15013838, 15024051, 15131058, 15141332, 15175554, 15313406, 15465827, 15466196, 15470505, 15480988, 15526279, 15592525, 15601669, 15611276, 15615091, 15660126, 15669179, 15728492, 15735680, 15743782, 15811878, 15812247, 15913942, 15928193, 15980040, 16004996, 16040075, 16055086, 16107255, 16112155, 16159934, 1618817, 16199883, 16279946, 16288471, 16317058, 16365438, 16433741, 16483936, 16569682, 16684540, 16707469, 16757480, 16762333, 16831897, 16834536, 16850160, 16870149, 16916598, 16931033, 16954198, 16998474, 17049230, 17084384, 17142966, 17268554, 17292554, 17303559, 17351769, 17384033, 17390058, 17407192, 17442180, 17484137, 17513725, 17537727, 17537988, 17646159, 17665043, 17666485, 17707233, 17721042, 17878386, 17884817, 18048358, 18057724, 18077329, 18092345, 18177935, 18285351, 18357389, 18408586, 18650421, 18651635, 18689673, 18719026, 18720042, 18772140, 18801463, 18996370, 19025640, 19026727, 19027873, 19055644, 1905804, 1906051, 19132242, 19169266, 19285436, 19340308, 19376732, 19420112, 19489038, 19530226, 19706766, 19734226, 19846753, 19851467, 20066113, 20097764, 20139176, 20164416, 20195282, 20195489, 20220144, 20221401, 20221720, 20237317, 20332214, 20413104, 20416375, 20484576, 20534538, 20544543, 20547752, 2056282, 20617556, 20686703, 20696864, 20700770, 20974955, 2104921, 21098092, 21108432, 21125645, 21138578, 21299717, 21367920, 21502320, 21537341, 21562054, 21628458, 21912593, 21982894, 21994466, 22021035, 22108091, 22219126, 22301786, 22388040, 2263628, 22661093, 22723832, 22782967, 22798670, 23178569, 23195252, 23201825, 23335080, 23811275, 23857586, 23922745, 23967268, 23967302, 23971673, 24012417, 2405250, 24129565, 24130828, 24337575, 24383830, 24557496, 24908318, 25161822, 25690886, 25888873, 26004152, 26023919, 26114754, 26408955, 26516703, 26596471, 26997758, 27075886, 27338466, 27534992, 28039105, 7499267, 7583354, 7608567, 7624137, 7643522, 7758674, 7797515, 7876168, 7895918, 7907090, 8043432, 8051093, 8219230, 8258705, 8264646, 8515079, 8622636, 8626413, 8679226, 8692885, 8702657, 8798400, 8804426, 8805669, 8830655, 8871061, 8975883, 9053449, 9056676, 9092569, 9129150, 9211933, 9281604, 9317150, 9351830, 9372929, 9374527, 9435375, 9439980, 9442380, 9452444, 9560343, 9581775, 9691914, 9694874, 9724652, 9727009, 9742085, 9830008, 9831247, 9888295, 9916692, 9916895]
- RELA+RELB complex induces transcription of TNF [CytReg, ExTRI, GEREDB, IntAct, NTNU.Curated, TFactS, TRRUST; PMID 10049353, 10079106, 10199558, 10201927, 10206979, 10228009, 10485496, 10486238, 10497105, 10497896, 10541434, 10542243, 10551799, 10553096, 10585438, 10608299, 10615065, 10619401, 10640750, 10640752, 10748079, 10751398, 10754326, 10760263, 10775461, 10775602, 10779525, 10837498, 10926553, 10926836, 10947072, 10948181, 10963848, 10996384, 11007940, 11007957, 11023661, 11059688, 11087751, 11094063, 11124825, 11243852, 11259437, 11266376, 11278855, 11297551, 11312646, 11340079, 11340302, 11367517, 11374025, 11470802, 11490006, 11500175, 11564889, 11594750, 11675405, 11739517, 11746378, 11749970, 11831701, 11856733, 11877397, 12010802, 12032830, 12058956, 12080044, 12105194, 12115600, 12117498, 12165487, 12168659, 12176740, 12181188, 12193734, 12213589, 12225945, 12403783, 12452437, 12479867, 12527815, 12540841, 12600818, 12610112, 12619377, 12620799, 12657243, 12673210, 12686724, 12712434, 12773487, 12813034, 12829616, 12855710, 12917325, 1315830, 13679081, 14527995, 14563845, 14572618, 14575704, 14646597, 14729949, 14760889, 14960579, 14976218, 14991270, 14993593, 15013838, 15024051, 15131058, 15141332, 15175554, 15313406, 15465827, 15466196, 15470505, 15480988, 15526279, 15592525, 15601669, 15611276, 15615091, 15660126, 15669179, 15728492, 15735680, 15743782, 15811878, 15812247, 15913942, 15928193, 15980040, 16004996, 16040075, 16055086, 16107255, 16112155, 16159934, 1618817, 16199883, 16279946, 16288471, 16317058, 16365438, 16433741, 16483936, 16569682, 16684540, 16707469, 16757480, 16762333, 16831897, 16834536, 16850160, 16870149, 16916598, 16931033, 16954198, 16998474, 17049230, 17084384, 17142966, 17268554, 17292554, 17303559, 17351769, 17384033, 17390058, 17407192, 17442180, 17484137, 17513725, 17537727, 17537988, 17646159, 17665043, 17666485, 17707233, 17721042, 17878386, 17884817, 18048358, 18057724, 18077329, 18092345, 18177935, 18285351, 18357389, 18408586, 18650421, 18651635, 18689673, 18719026, 18720042, 18772140, 18801463, 18996370, 19025640, 19026727, 19027873, 19055644, 1905804, 1906051, 19132242, 19169266, 19285436, 19340308, 19376732, 19420112, 19489038, 19530226, 19706766, 19734226, 19846753, 19851467, 20066113, 20097764, 20139176, 20164416, 20195282, 20195489, 20220144, 20221401, 20221720, 20237317, 20332214, 20413104, 20416375, 20484576, 20534538, 20544543, 20547752, 2056282, 20617556, 20686703, 20696864, 20700770, 20974955, 2104921, 21098092, 21108432, 21125645, 21138578, 21299717, 21367920, 21502320, 21537341, 21562054, 21628458, 21912593, 21982894, 21994466, 22021035, 22108091, 22219126, 22301786, 22388040, 2263628, 22661093, 22723832, 22782967, 22798670, 23178569, 23195252, 23201825, 23335080, 23811275, 23857586, 23922745, 23967268, 23967302, 23971673, 24012417, 2405250, 24129565, 24130828, 24337575, 24383830, 24557496, 24908318, 25161822, 25690886, 25888873, 26004152, 26023919, 26114754, 26408955, 26516703, 26596471, 26997758, 27075886, 27338466, 27534992, 28039105, 7499267, 7583354, 7608567, 7624137, 7643522, 7758674, 7797515, 7876168, 7895918, 7907090, 8043432, 8051093, 8219230, 8258705, 8264646, 8515079, 8622636, 8626413, 8679226, 8692885, 8702657, 8798400, 8804426, 8805669, 8830655, 8871061, 8975883, 9053449, 9056676, 9092569, 9129150, 9211933, 9281604, 9317150, 9351830, 9372929, 9374527, 9435375, 9439980, 9442380, 9452444, 9560343, 9581775, 9691914, 9694874, 9724652, 9727009, 9742085, 9830008, 9831247, 9888295, 9916692, 9916895]
- RELB complex induces transcription of TNF [CytReg, ExTRI, GEREDB, IntAct, NTNU.Curated, TFactS, TRRUST; PMID 10049353, 10079106, 10199558, 10201927, 10206979, 10228009, 10485496, 10486238, 10497105, 10497896, 10541434, 10542243, 10551799, 10553096, 10585438, 10608299, 10615065, 10619401, 10640750, 10640752, 10748079, 10751398, 10754326, 10760263, 10775461, 10775602, 10779525, 10837498, 10926553, 10926836, 10947072, 10948181, 10963848, 10996384, 11007940, 11007957, 11023661, 11059688, 11087751, 11094063, 11124825, 11243852, 11259437, 11266376, 11278855, 11297551, 11312646, 11340079, 11340302, 11367517, 11374025, 11470802, 11490006, 11500175, 11564889, 11594750, 11675405, 11739517, 11746378, 11749970, 11831701, 11856733, 11877397, 12010802, 12032830, 12058956, 12080044, 12105194, 12115600, 12117498, 12165487, 12168659, 12176740, 12181188, 12193734, 12213589, 12225945, 12403783, 12452437, 12479867, 12527815, 12540841, 12600818, 12610112, 12619377, 12620799, 12657243, 12673210, 12686724, 12712434, 12773487, 12813034, 12829616, 12855710, 12917325, 1315830, 13679081, 14527995, 14563845, 14572618, 14575704, 14646597, 14729949, 14760889, 14960579, 14976218, 14991270, 14993593, 15013838, 15024051, 15131058, 15141332, 15175554, 15313406, 15465827, 15466196, 15470505, 15480988, 15526279, 15592525, 15601669, 15611276, 15615091, 15660126, 15669179, 15728492, 15735680, 15743782, 15811878, 15812247, 15913942, 15928193, 15980040, 16004996, 16040075, 16055086, 16107255, 16112155, 16159934, 1618817, 16199883, 16279946, 16288471, 16317058, 16365438, 16433741, 16483936, 16569682, 16684540, 16707469, 16757480, 16762333, 16831897, 16834536, 16850160, 16870149, 16916598, 16931033, 16954198, 16998474, 17049230, 17084384, 17142966, 17268554, 17292554, 17303559, 17351769, 17384033, 17390058, 17407192, 17442180, 17484137, 17513725, 17537727, 17537988, 17646159, 17665043, 17666485, 17707233, 17721042, 17878386, 17884817, 18048358, 18057724, 18077329, 18092345, 18177935, 18285351, 18357389, 18408586, 18650421, 18651635, 18689673, 18719026, 18720042, 18772140, 18801463, 18996370, 19025640, 19026727, 19027873, 19055644, 1905804, 1906051, 19132242, 19169266, 19285436, 19340308, 19376732, 19420112, 19489038, 19530226, 19706766, 19734226, 19846753, 19851467, 20066113, 20097764, 20139176, 20164416, 20195282, 20195489, 20220144, 20221401, 20221720, 20237317, 20332214, 20413104, 20416375, 20484576, 20534538, 20544543, 20547752, 2056282, 20617556, 20686703, 20696864, 20700770, 20974955, 2104921, 21098092, 21108432, 21125645, 21138578, 21299717, 21367920, 21502320, 21537341, 21562054, 21628458, 21912593, 21982894, 21994466, 22021035, 22108091, 22219126, 22301786, 22388040, 2263628, 22661093, 22723832, 22782967, 22798670, 23178569, 23195252, 23201825, 23335080, 23811275, 23857586, 23922745, 23967268, 23967302, 23971673, 24012417, 2405250, 24129565, 24130828, 24337575, 24383830, 24557496, 24908318, 25161822, 25690886, 25888873, 26004152, 26023919, 26114754, 26408955, 26516703, 26596471, 26997758, 27075886, 27338466, 27534992, 28039105, 7499267, 7583354, 7608567, 7624137, 7643522, 7758674, 7797515, 7876168, 7895918, 7907090, 8043432, 8051093, 8219230, 8258705, 8264646, 8515079, 8622636, 8626413, 8679226, 8692885, 8702657, 8798400, 8804426, 8805669, 8830655, 8871061, 8975883, 9053449, 9056676, 9092569, 9129150, 9211933, 9281604, 9317150, 9351830, 9372929, 9374527, 9435375, 9439980, 9442380, 9452444, 9560343, 9581775, 9691914, 9694874, 9724652, 9727009, 9742085, 9830008, 9831247, 9888295, 9916692, 9916895]
- REL+RELA complex induces transcription of TNF [CytReg, ExTRI, GEREDB, IntAct, NTNU.Curated, TFactS, TRRUST; PMID 10049353, 10079106, 10199558, 10201927, 10206979, 10228009, 10485496, 10486238, 10497105, 10497896, 10541434, 10542243, 10551799, 10553096, 10585438, 10608299, 10615065, 10619401, 10640750, 10640752, 10748079, 10751398, 10754326, 10760263, 10775461, 10775602, 10779525, 10837498, 10926553, 10926836, 10947072, 10948181, 10963848, 10996384, 11007940, 11007957, 11023661, 11059688, 11087751, 11094063, 11124825, 11243852, 11259437, 11266376, 11278855, 11297551, 11312646, 11340079, 11340302, 11367517, 11374025, 11470802, 11490006, 11500175, 11564889, 11594750, 11675405, 11739517, 11746378, 11749970, 11831701, 11856733, 11877397, 12010802, 12032830, 12058956, 12080044, 12105194, 12115600, 12117498, 12165487, 12168659, 12176740, 12181188, 12193734, 12213589, 12225945, 12403783, 12452437, 12479867, 12527815, 12540841, 12600818, 12610112, 12619377, 12620799, 12657243, 12673210, 12686724, 12712434, 12773487, 12813034, 12829616, 12855710, 12917325, 1315830, 13679081, 14527995, 14563845, 14572618, 14575704, 14646597, 14729949, 14760889, 14960579, 14976218, 14991270, 14993593, 15013838, 15024051, 15131058, 15141332, 15175554, 15313406, 15465827, 15466196, 15470505, 15480988, 15526279, 15592525, 15601669, 15611276, 15615091, 15660126, 15669179, 15728492, 15735680, 15743782, 15811878, 15812247, 15913942, 15928193, 15980040, 16004996, 16040075, 16055086, 16107255, 16112155, 16159934, 1618817, 16199883, 16279946, 16288471, 16317058, 16365438, 16433741, 16483936, 16569682, 16684540, 16707469, 16757480, 16762333, 16831897, 16834536, 16850160, 16870149, 16916598, 16931033, 16954198, 16998474, 17049230, 17084384, 17142966, 17268554, 17292554, 17303559, 17351769, 17384033, 17390058, 17407192, 17442180, 17484137, 17513725, 17537727, 17537988, 17646159, 17665043, 17666485, 17707233, 17721042, 17878386, 17884817, 18048358, 18057724, 18077329, 18092345, 18177935, 18285351, 18357389, 18408586, 18650421, 18651635, 18689673, 18719026, 18720042, 18772140, 18801463, 18996370, 19025640, 19026727, 19027873, 19055644, 1905804, 1906051, 19132242, 19169266, 19285436, 19340308, 19376732, 19420112, 19489038, 19530226, 19706766, 19734226, 19846753, 19851467, 20066113, 20097764, 20139176, 20164416, 20195282, 20195489, 20220144, 20221401, 20221720, 20237317, 20332214, 20413104, 20416375, 20484576, 20534538, 20544543, 20547752, 2056282, 20617556, 20686703, 20696864, 20700770, 20974955, 2104921, 21098092, 21108432, 21125645, 21138578, 21299717, 21367920, 21502320, 21537341, 21562054, 21628458, 21912593, 21982894, 21994466, 22021035, 22108091, 22219126, 22301786, 22388040, 2263628, 22661093, 22723832, 22782967, 22798670, 23178569, 23195252, 23201825, 23335080, 23811275, 23857586, 23922745, 23967268, 23967302, 23971673, 24012417, 2405250, 24129565, 24130828, 24337575, 24383830, 24557496, 24908318, 25161822, 25690886, 25888873, 26004152, 26023919, 26114754, 26408955, 26516703, 26596471, 26997758, 27075886, 27338466, 27534992, 28039105, 7499267, 7583354, 7608567, 7624137, 7643522, 7758674, 7797515, 7876168, 7895918, 7907090, 8043432, 8051093, 8219230, 8258705, 8264646, 8515079, 8622636, 8626413, 8679226, 8692885, 8702657, 8798400, 8804426, 8805669, 8830655, 8871061, 8975883, 9053449, 9056676, 9092569, 9129150, 9211933, 9281604, 9317150, 9351830, 9372929, 9374527, 9435375, 9439980, 9442380, 9452444, 9560343, 9581775, 9691914, 9694874, 9724652, 9727009, 9742085, 9830008, 9831247, 9888295, 9916692, 9916895]
- REL+RELB complex induces transcription of TNF [CytReg, ExTRI, GEREDB, IntAct, NTNU.Curated, TFactS, TRRUST; PMID 10049353, 10079106, 10199558, 10201927, 10206979, 10228009, 10485496, 10486238, 10497105, 10497896, 10541434, 10542243, 10551799, 10553096, 10585438, 10608299, 10615065, 10619401, 10640750, 10640752, 10748079, 10751398, 10754326, 10760263, 10775461, 10775602, 10779525, 10837498, 10926553, 10926836, 10947072, 10948181, 10963848, 10996384, 11007940, 11007957, 11023661, 11059688, 11087751, 11094063, 11124825, 11243852, 11259437, 11266376, 11278855, 11297551, 11312646, 11340079, 11340302, 11367517, 11374025, 11470802, 11490006, 11500175, 11564889, 11594750, 11675405, 11739517, 11746378, 11749970, 11831701, 11856733, 11877397, 12010802, 12032830, 12058956, 12080044, 12105194, 12115600, 12117498, 12165487, 12168659, 12176740, 12181188, 12193734, 12213589, 12225945, 12403783, 12452437, 12479867, 12527815, 12540841, 12600818, 12610112, 12619377, 12620799, 12657243, 12673210, 12686724, 12712434, 12773487, 12813034, 12829616, 12855710, 12917325, 1315830, 13679081, 14527995, 14563845, 14572618, 14575704, 14646597, 14729949, 14760889, 14960579, 14976218, 14991270, 14993593, 15013838, 15024051, 15131058, 15141332, 15175554, 15313406, 15465827, 15466196, 15470505, 15480988, 15526279, 15592525, 15601669, 15611276, 15615091, 15660126, 15669179, 15728492, 15735680, 15743782, 15811878, 15812247, 15913942, 15928193, 15980040, 16004996, 16040075, 16055086, 16107255, 16112155, 16159934, 1618817, 16199883, 16279946, 16288471, 16317058, 16365438, 16433741, 16483936, 16569682, 16684540, 16707469, 16757480, 16762333, 16831897, 16834536, 16850160, 16870149, 16916598, 16931033, 16954198, 16998474, 17049230, 17084384, 17142966, 17268554, 17292554, 17303559, 17351769, 17384033, 17390058, 17407192, 17442180, 17484137, 17513725, 17537727, 17537988, 17646159, 17665043, 17666485, 17707233, 17721042, 17878386, 17884817, 18048358, 18057724, 18077329, 18092345, 18177935, 18285351, 18357389, 18408586, 18650421, 18651635, 18689673, 18719026, 18720042, 18772140, 18801463, 18996370, 19025640, 19026727, 19027873, 19055644, 1905804, 1906051, 19132242, 19169266, 19285436, 19340308, 19376732, 19420112, 19489038, 19530226, 19706766, 19734226, 19846753, 19851467, 20066113, 20097764, 20139176, 20164416, 20195282, 20195489, 20220144, 20221401, 20221720, 20237317, 20332214, 20413104, 20416375, 20484576, 20534538, 20544543, 20547752, 2056282, 20617556, 20686703, 20696864, 20700770, 20974955, 2104921, 21098092, 21108432, 21125645, 21138578, 21299717, 21367920, 21502320, 21537341, 21562054, 21628458, 21912593, 21982894, 21994466, 22021035, 22108091, 22219126, 22301786, 22388040, 2263628, 22661093, 22723832, 22782967, 22798670, 23178569, 23195252, 23201825, 23335080, 23811275, 23857586, 23922745, 23967268, 23967302, 23971673, 24012417, 2405250, 24129565, 24130828, 24337575, 24383830, 24557496, 24908318, 25161822, 25690886, 25888873, 26004152, 26023919, 26114754, 26408955, 26516703, 26596471, 26997758, 27075886, 27338466, 27534992, 28039105, 7499267, 7583354, 7608567, 7624137, 7643522, 7758674, 7797515, 7876168, 7895918, 7907090, 8043432, 8051093, 8219230, 8258705, 8264646, 8515079, 8622636, 8626413, 8679226, 8692885, 8702657, 8798400, 8804426, 8805669, 8830655, 8871061, 8975883, 9053449, 9056676, 9092569, 9129150, 9211933, 9281604, 9317150, 9351830, 9372929, 9374527, 9435375, 9439980, 9442380, 9452444, 9560343, 9581775, 9691914, 9694874, 9724652, 9727009, 9742085, 9830008, 9831247, 9888295, 9916692, 9916895]
- RELA (Transcription factor p65) induces transcription of TNF [CytReg, ExTRI, IntAct, KEGG, RegNetwork, TFactS, TRED, TRRUST, DoRothEA confidence A; PMID 10079106, 10201927, 10485496, 10551799, 10553096, 10748079, 10754326, 10837498, 10963848, 11007957, 11094063, 11259437, 11290773, 11297551, 11312646, 11490006, 11739517, 11749970, 11827962, 12058956, 12117498, 12471036, 12610112, 12628924, 12657243, 12686724, 14749357, 14960579, 14976218, 15013838, 15064230, 15081318, 15465827, 15470505, 15543947, 15812247, 15857826, 16040075, 16199883, 16285952, 16433741, 16483936, 16569682, 16707469, 16850160, 16916598, 17082635, 17085785, 17142966, 17268554, 17292554, 17350185, 17351769, 17390058, 17407192, 17442180, 17496784, 17607667, 17707233, 18057724, 18077329, 18285351, 18362169, 18467438, 18719026, 18772140, 19285436, 19385047, 19530226, 19846753, 19854828, 20066113, 20097764, 20139176, 20195282, 20221401, 20221720, 20237317, 20534538, 20544543, 20547752, 20617556, 20686703, 20696864, 20722069, 20817730, 21098092, 21108432, 21138578, 21537341, 21573233, 21765477, 22021035, 22138107, 22388040, 22661093, 22718766, 22723832, 22742857, 22798670, 22901690, 23042817, 23178569, 23195252, 23335080, 23857586, 23971673, 24012417, 24908318, 25161822, 25690886, 25888873, 26004152, 26023919, 26114754, 26408955, 26516703, 26596471, 26997758, 27075886, 27338466, 27534992, 28039105, 7624137, 7876168, 7895918, 8219230, 8622636, 8679226, 8805669, 9129150, 9281604, 9742085, 9831247, 9916692, 9916895]

Intercellular roles and location: cell surface, cell surface ligand, extracellular, intracellular, ligand, plasma membrane, receptor, secreted, transmembrane, transmembrane predicted
SIGNOR pathways: Alzheimer; COVID-19 Causal Network; Death Receptor Signaling; Inhibition of Apoptosis; Mitochondrial Control of Apoptosis; Multiple sclerosis; NF-KB Canonical; P38 Signaling; SARS-COV APOPTOSIS; SARS-CoV CYTOKINE STORM; TNF-alpha Signaling; Thyroid Hormone Metabolism
NetPath pathways: TNF-related weak inducer of apoptosis (TWEAK); Tumor necrosis factor (TNF) alpha